YJR098C (SGD:S000003859)
GO-CAM causal activity model. Organism: Saccharomyces cerevisiae S288C.

Annotated activities:
- YJR098C has no recorded biological process [no data found: GO_REF:0000015]
- YJR098C has no recorded molecular function [no data found: GO_REF:0000015]
Other statements:
- YJR098C (located in cytoplasm) [high throughput direct assay: PMID 14562095]
- YJR098C (located in mitochondrion) [high throughput direct assay: PMID 14576278]